Compound: 2-Hydroxyphytanoyl-CoA
KEGG compound C07343

Properties:
- Formula: C41H74N7O18P3S
- Exact mass: 1077.4024
- Mol weight: 1078.05

Reactions:
- Phytanoyl-CoA + 2-Oxoglutarate + Oxygen <=> 2-Hydroxyphytanoyl-CoA + Succinate + CO2 (R05722, EC 1.14.11.18)

Classification:
- Lipids > FA  Fatty acyls > FA07 Fatty esters > FA0705 Fatty acyl CoAs

Cross-references:
- PubChem: 9550
- ChEBI: 15475
- LIPIDMAPS: LMFA07050185
- NIKKAJI: J676.262J
